gold tetrachloride, acid
Rattus norvegicus, Comparative Toxicogenomics Database, MeSH C024568

Interactions in context:
- [gold tetrachloride, acid results in increased abundance of Gold] which results in increased export of HEXB protein (PMID 21376117)

Effects on cell and tissue processes:
- 2-aminoethoxydiphenyl borate affects the reaction [[[gold tetrachloride, acid results in increased abundance of Gold] which affects cellular calcium ion homeostasis] which results in increased uptake of and results in increased abundance of Calcium], in Basophils, Cell Line, Tumor (PMID 21376117)
- CACNA1C protein affects the reaction [[[gold tetrachloride, acid results in increased abundance of Gold] which affects cellular calcium ion homeostasis] which results in increased uptake of and results in increased abundance of Calcium], in Basophils, Cell Line, Tumor (PMID 21376117)
- CACNA1C protein affects the reaction [Nifedipine affects the reaction [[[gold tetrachloride, acid results in increased abundance of Gold] which affects cellular calcium ion homeostasis] which results in increased uptake of and results in increased abundance of Calcium]], in Basophils, Cell Line, Tumor (PMID 21376117)
- Diltiazem inhibits the reaction [[[gold tetrachloride, acid results in increased abundance of Gold] which affects cellular calcium ion homeostasis] which results in increased uptake of and results in increased abundance of Calcium], in Basophils, Cell Line, Tumor (PMID 21376117)
- ebselen inhibits the reaction [[[gold tetrachloride, acid results in increased abundance of Gold] which affects cellular calcium ion homeostasis] which results in increased uptake of and results in increased abundance of Calcium], in Basophils, Cell Line, Tumor (PMID 21376117)
- [gold tetrachloride, acid results in increased abundance of Gold] which affects cellular calcium ion homeostasis, in Basophils, Cell Line, Tumor (PMID 21376117)
- [[gold tetrachloride, acid results in increased abundance of Gold] which affects cellular calcium ion homeostasis] which results in increased uptake of and results in increased abundance of Calcium, in Basophils, Cell Line, Tumor (PMID 21376117)
- Nifedipine affects the reaction [[[gold tetrachloride, acid results in increased abundance of Gold] which affects cellular calcium ion homeostasis] which results in increased uptake of and results in increased abundance of Calcium], in Basophils, Cell Line, Tumor (PMID 21376117)
- 2-aminoethoxydiphenyl borate inhibits the reaction [[gold tetrachloride, acid results in increased abundance of Gold] which results in increased mast cell degranulation], in Basophils, Cell Line, Tumor (PMID 21376117)
- 2-aminoethoxydiphenyl borate inhibits the reaction [[[gold tetrachloride, acid results in increased abundance of Gold] which results in increased mast cell degranulation] which results in increased export of HEXB protein], in Basophils, Cell Line, Tumor (PMID 21376117)
- 2-aminoethoxydiphenyl borate promotes the reaction [[[gold tetrachloride, acid results in increased abundance of Gold] which results in increased mast cell degranulation] which results in increased secretion of Leukotriene C4], in Basophils, Cell Line, Tumor (PMID 21376117)
- Acetylcysteine inhibits the reaction [[gold tetrachloride, acid results in increased abundance of Gold] which results in increased mast cell degranulation], in Basophils, Cell Line, Tumor (PMID 21376117)
- ebselen inhibits the reaction [[gold tetrachloride, acid results in increased abundance of Gold] which results in increased mast cell degranulation], in Basophils, Cell Line, Tumor (PMID 21376117)
- ebselen inhibits the reaction [[[gold tetrachloride, acid results in increased abundance of Gold] which results in increased mast cell degranulation] which results in increased secretion of Leukotriene C4], in Basophils, Cell Line, Tumor (PMID 21376117)
- [gold tetrachloride, acid results in increased abundance of Gold] which results in increased mast cell degranulation, in Basophils, Cell Line, Tumor (PMID 21376117)
- [[gold tetrachloride, acid results in increased abundance of Gold] which results in increased mast cell degranulation] which results in increased export of HEXB protein, in Basophils, Cell Line, Tumor (PMID 21376117)
- [[gold tetrachloride, acid results in increased abundance of Gold] which results in increased mast cell degranulation] which results in increased export of Histamine, in Basophils, Cell Line, Tumor (PMID 21376117)
- [[gold tetrachloride, acid results in increased abundance of Gold] which results in increased mast cell degranulation] which results in increased secretion of Leukotriene C4, in Basophils, Cell Line, Tumor (PMID 21376117)
- ebselen inhibits the reaction [[[gold tetrachloride, acid results in increased abundance of Gold] which affects reactive oxygen species metabolic process] which results in increased abundance of Reactive Oxygen Species], in Basophils, Cell Line, Tumor, Intracellular Space (PMID 21376117)
- [gold tetrachloride, acid results in increased abundance of Gold] which affects reactive oxygen species metabolic process, in Basophils, Cell Line, Tumor, Intracellular Space (PMID 21376117)
- [[gold tetrachloride, acid results in increased abundance of Gold] which affects reactive oxygen species metabolic process] which results in increased abundance of Hydrogen Peroxide, in Basophils, Cell Line, Tumor, Intracellular Space (PMID 21376117)
- [[gold tetrachloride, acid results in increased abundance of Gold] which affects reactive oxygen species metabolic process] which results in increased abundance of Reactive Oxygen Species, in Basophils, Cell Line, Tumor, Intracellular Space (PMID 21376117)
